Parp12 mouse PMID:37305966
GO-CAM causal activity model. Organism: Mus musculus.
Gene products: Parp12

Steps, upstream to downstream:
1. activity of Parp12 [PMID 37305966]
   happens during: meiotic metaphase I [PMID 37305966]; meiotic metaphase II [PMID 37305966]
   occurs in: spindle pole [PMID 37305966]

2. activity of Parp12 [PMID 37305966]
   is causally upstream of or within step 3 (oocyte maturation) [PMID 37305966]

3. oocyte maturation
   happens during: meiotic cell cycle

4. activity of Parp12 [PMID 37305966]
   is causally upstream of or within spindle organization [PMID 37305966]

5. activity of Parp12 [PMID 37305966]
   is causally upstream of or within step 6 (metaphase chromosome alignment) [PMID 37305966]

6. metaphase chromosome alignment
   occurs in: oocyte [PMID 37305966]

7. activity of Parp12 [PMID 37305966]
   is causally upstream of or within step 8 (chromosome segregation) [PMID 37305966]

8. chromosome segregation
   occurs in: oocyte [PMID 37305966]

9. activity of Parp12 [PMID 37305966]
   is causally upstream of or within step 10 (spindle assembly) [PMID 37305966]

10. spindle assembly
   occurs in: oocyte [PMID 37305966]

11. activity of Parp12 [PMID 37305966]
   is causally upstream of or within step 12 (actin filament organization) [PMID 37305966]

12. actin filament organization
   occurs in: oocyte [PMID 37305966]

13. activity of Parp12 [PMID 37305966]
   is causally upstream of or within step 14 (gene expression) [PMID 37305966]

14. gene expression
   occurs in: oocyte [PMID 37305966]